Organism: Mus musculus
Source: CORUM 5.0

Subunits:
1. Tead2
2. Yap1

Complex: TEAD2-YAP DNA-protein complex